Organisms with evidence: Arabidopsis thaliana, Pseudomonas savastanoi, Agrobacterium tumefaciens
Source: MetaCyc

Steps:
1. (indole-3-yl)acetonitrile + H2O => (indol-3-yl)acetamide (EC 4.2.1.84)
   enzyme: nitrile hydratase, gene not recorded (protein nitrile hydratase subunit); cofactors: Fe2+, Co2+
   enzyme: indole-3-acetonitrile nitrile hydratase [Arabidopsis thaliana], encoded by NIT2 (At3g44300), NIT3 (At3g44320), NIT1 (At3g44310)
2. (indol-3-yl)acetamide + H2O => (indol-3-yl)acetate + ammonium (EC 3.5.1.4)
   enzyme: indoleacetamide hydrolase [Pseudomonas savastanoi], encoded by iaaH (P06618)
   enzyme: indole-3-acetamide amidohydrolase [Arabidopsis thaliana], encoded by AMI1 (At1g08980); located in cytoplasm
   enzyme: indole-3-acetamide amidase, gene not recorded (protein amidase subunit)
   enzyme: indoleacetamide hydrolase [Agrobacterium tumefaciens], encoded by tms2 (P0A2X0)
   enzyme: indoleacetamide hydrolase, encoded by amiE

Genes (7): NIT2, NIT3, NIT1, iaaH, AMI1, tms2, amiE

Pathway name: indole-3-acetate biosynthesis IV (bacteria)

Identifier: PWY-5025
Synonyms: IAA biosynthesis IV (bacteria); indole-3-acetic acid biosynthesis IV (bacteria)
Pathway class: Auxin Biosynthesis
Expected taxonomic range: Pseudomonadota
